L-proline biosynthesis in Pseudomonas fluorescens (strain ATCC BAA-477 / NRRL B-23932 / Pf-5)

Class: Amino-acid biosynthesis

Sub-pathway: L-glutamate 5-semialdehyde from L-glutamate
Step 1 of 2: Glutamate 5-kinase, gene proB (PFL_5326), UniProt Q4K5T9, EC 2.7.2.11
  L-glutamate + ATP = L-glutamyl 5-phosphate + ADP [RHEA:14877]
  Location: Cytoplasm
  Evidence for the pathway: by sequence model
Step 2 of 2: Gamma-glutamyl phosphate reductase, gene proA (PFL_5456), UniProt Q4K5F9, EC 1.2.1.41
  L-glutamate 5-semialdehyde + phosphate + NADP(+) = L-glutamyl 5-phosphate + NADPH + H(+) [RHEA:19541]
  Location: Cytoplasm
  Evidence for the pathway: by sequence model
